MNXR186374: ent-kaur-16-ene,NADPH:oxygen oxidoreductase (hydroxylating)

Reaction: ent-kaur-16-en-19-al (MNXM1364076) + Flavin (MNXM729101) + 2 H2O (WATER) = ent-kaur-16-en-19-ol (MNXM1364078) + Reduced flavin (MNXM728242) + O2 (MNXM735438)
Not balanced or not checked.
Compounds:
- ent-kaur-16-en-19-al (MNXM1364076; chebi:15418), C20H30O, charge 0, SMILES C=C1C[C@@]23CC[C@H]4[C@@](C)(CCC[C@@]4(C)C=O)[C@@H]2CC[C@@H]1C3
- Flavin (MNXM729101; seedM:cpd11630), C12H9N4O2*, charge 0, SMILES [*]N1C2=CC(C)=C(C)C=C2N=C2C(=O)NC(=O)N=C21
- H2O (WATER; mnx:WATER), H2O, charge 0, SMILES [H]O[H]
- ent-kaur-16-en-19-ol (MNXM1364078; chebi:15416), C20H32O, charge 0, SMILES C=C1C[C@@]23CC[C@@H]4[C@](C)(CO)CCC[C@@]4(C)[C@@H]2CC[C@@H]1C3
- Reduced flavin (MNXM728242; seedM:cpd21035), C12H11N4O2*, charge 0, SMILES [*]N1C2=CC(C)=C(C)C=C2NC2C(=O)NC(=O)N=C21
- O2 (MNXM735438; chebi:15379), O2, charge 0, SMILES O=O

The same reaction in each source database:
- ModelSEED rxn45578 (ent-kaur-16-ene,NADPH:oxygen oxidoreductase (hydroxylating); ent-kaurenol 19-dehydrogenase): O2 + Kaurenol + Reduced flavin = 2 H2O + H+ + Kaurenal + Flavin
